# CCL26
Organism: Homo sapiens
Identifier: Q9Y258
Protein name: C-C motif chemokine 26

Regulation collected from pathway and interaction resources:
Signalling regulators without a cited paper, each activates CCL26: IL4, STAT6 [Wang]
STAT6 (Signal transducer and activator of transcription 6) induces transcription of CCL26 [CytReg, ExTRI, TRRUST, DoRothEA confidence D; PMID 11544308, 15589317, 16084752, 16810739, 18191727, 18342537, 19419769, 21325281, 23185525]
CREB1 (Cyclic AMP-responsive element-binding protein 1) induces transcription of CCL26 [ExTRI, NTNU.Curated; PMID 21325281]
hsa-miR-25-3p targets the mRNA of CCL26 [miRTarBase; PMID 22431589]

Intercellular roles and location: ecm, extracellular, ligand, secreted